glnA regulon
Thermosynechococcus elongatus BP-1, RegPrecise 3

Biological process: Nitrogen assimilation
Effector: L-glutamine
Regulator family: RF01739
Regulog: glnA - Cyanobacteria
Regulator type: RNA regulatory element
Size: 2 genes in 2 operons
Method: comparative genomics reconstruction; positions are relative to the first gene's start codon

Regulated operons:
Operon IF17
  Element: CAGCGTTGTTCCTTT... at -97 (score 42)
  IF17 (tll0165 (deprecated)): Glutamine synthetase inactivating factor IF17
Operon IF17
  Element: AATCGTTCATCTTCG... at -124 (score 49.8)
  IF17 (tll1670 (deprecated)): Glutamine synthetase inactivating factor IF17
